trehalose-cis-methoxy-mono-mycolate (cpd26568) in ModelSEED biochemistry

formula C97H188O14, charge 0, mass 1576.0; SMILES CCCCCCCCCCCCCCCCCCCCCCCCC(C(=O)OC[C@H]1O[C@H](O[C@H]2O[C@H](CO)[C@@H](O)[C@H](O)[C@H]2O)[C@H](O)[C@@H](O)[C@@H]1O)[C@H](O)CCCCCCCCCCCCCCCCCC1CC1CCCCCCCCCCCCCCCCC(OC)C(C)CCCCCCCCCCCCCCCCCC; InChIKey BRQKYADGWZGFAR-ZVNWTMLTSA-N

MetaCyc CPD1G-1345

Formed in:
- H2O + 6-O-cis-methoxy-mycolyl-trehalose-6-phosphate => Phosphate + trehalose-cis-methoxy-mono-mycolate (rxn26561, EC 3.1.3.12)
- H2O [inside] + ATP [inside] + trehalose-cis-methoxy-mono-mycolate [inside] => ADP [inside] + Phosphate [inside] + H+ [inside] + trehalose-cis-methoxy-mono-mycolate [outside] (rxn26663, EC 3.6.3.-)
Consumed in:
- 2 trehalose-cis-methoxy-mono-mycolate <=> TRHL + trehalose-cis-methoxy-di-mycolate (rxn26542, EC 2.3.1.-)
- trehalose-cis-methoxy-mono-mycolate + Mycobacterial-Arabinogalactans <=> TRHL + arabinogalactan-cis-methoxy-mycolate (rxn26573, EC 2.3.1.-)